MNXR191473: reaction in the MetaNetX namespace

Reaction: GTP + 2 hydroxyl = 8-oxo-GTP + H2O
Mass and charge balanced.
Compounds:
- GTP (MNXM1103553; chebi:37565), C10H12N5O14P3, charge -4, SMILES NC1=NC2=C(N=CN2[C@@H]2O[C@H](COP(=O)([O-])OP(=O)([O-])OP(=O)([O-])[O-])[C@@H](O)[C@H]2O)C(=O)N1
- hydroxyl (MNXM1108315; chebi:29191), HO, charge 0, SMILES [H][O]
- 8-oxo-GTP (MNXM1371549; chebi:143553), C10H12N5O15P3, charge -4, SMILES NC1=NC2=C(NC(=O)N2[C@@H]2O[C@H](COP(=O)([O-])OP(=O)([O-])OP(=O)([O-])[O-])[C@@H](O)[C@H]2O)C(=O)N1
- H2O (WATER; mnx:WATER), H2O, charge 0, SMILES [H]O[H]

The same reaction in each source database:
- MetaCyc RXN-11409: GTP + 2 hydroxyl radical => 8-oxo-GTP + H2O
